Target: SH3D19
Organism: Homo sapiens
Identifier: Q5HYK7
Protein name: SH3 domain-containing protein 19

Regulation collected from pathway and interaction resources:
- AR (Androgen receptor) regulates transcription of SH3D19 [HTRIdb; PMID 20610535]
- Binding partners, no direction known: ADAM10 [HINT, HPRD; PMID 15280379, 25036101]; ADAM12 [HPRD, SPIKE; PMID 15280379]; CDC42 [SPIKE; PMID 20936779]; GRB2 [SPIKE; PMID 20936779]; SH3YL1 [HINT, HPRD, HuRI, IntAct; PMID 12615363, 33961781, 25416956, 32296183]

Intercellular roles and location: intracellular